Overview of major metabolic pathways in response to PM in V
Powdery Mildew Induces Defense-Oriented Reprogramming of the Transcriptome in a Susceptible But Not in a Resistant Grapevine. Raymond W.M. Fung, et al. Plant Physiol. 2008 Jan;146(1):236-249. PMC2230561, F6

Overview of major metabolic pathways in response to PM in V. vinifera, as suggested by overall expression pattern of PM-responsive genes that are involved in primary and secondary biochemical pathways. Expression profile of each individual gene is presented in Supplemental Figure S3, A to E, indicated in parentheses as FS3A, B, C, D, and E for each major pathway. Pathways with transcripts that are up- or down-regulated are indicated with + or −. *, The HMG-CoA reductase gene that is also responsive to PM infection in V. aestivalis. Precursor metabolites are circled and end products are boxed.

Text mining of the figure suggests these Homo sapiens genes: TYRP1, TYR
